MNXR207247: reaction in the MetaNetX namespace

Reaction: hydrogencarbonate [side 1] + 2,4-dinitrophenyl-S-glutathione [side 1] + sulfochenodeoxycholate [side 2] = hydrogencarbonate [side 2] + 2,4-dinitrophenyl-S-glutathione [side 2] + sulfochenodeoxycholate [side 1]
Mass and charge balanced. Transport between compartments.

The same reaction in each source database:
- VMH r2191: Bicarbonate [cytosol] + sulfochenodeoxycholate [extracellular] + 1-(S-Glutathionyl)-2,4-Dinitrobenzene [cytosol] => Bicarbonate [extracellular] + sulfochenodeoxycholate [cytosol] + 1-(S-Glutathionyl)-2,4-Dinitrobenzene [extracellular]
